Reaction: H(+) + O-(S-2E-butenoylpantetheine-4'-phosphoryl)-L-serine residue + NADPH = NADP(+) + O-(S-butanoylpantetheine-4'-phosphoryl)-L-serine residue
Mass and charge balanced.
Compounds:
- H(+) (MNXM1; mnx:PROTON), H, charge 1, SMILES [H+]
- O-(S-2E-butenoylpantetheine-4'-phosphoryl)-L-serine residue (MNXM728707; chebi:78453), C18H29N3O9PS*2, charge -1, SMILES [*]N[C@@H](COP(=O)([O-])OCC(C)(C)[C@@H](O)C(=O)NCCC(=O)NCCSC(=O)/C=C/C)C([*])=O
- NADPH (MNXM738702; chebi:57783), C21H26N7O17P3, charge -4, SMILES NC(=O)C1=CN([C@@H]2O[C@H](COP(=O)([O-])OP(=O)([O-])OC[C@H]3O[C@@H](N4C=NC5=C4N=CN=C5N)[C@H](OP(=O)([O-])[O-])[C@@H]3O)[C@@H](O)[C@H]2O)C=CC1
- NADP(+) (MNXM5; chebi:58349), C21H25N7O17P3, charge -3, SMILES NC(=O)C1=CC=C[N+]([C@@H]2O[C@H](COP(=O)([O-])OP(=O)([O-])OC[C@H]3O[C@@H](N4C=NC5=C4N=CN=C5N)[C@H](OP(=O)([O-])[O-])[C@@H]3O)[C@@H](O)[C@H]2O)=C1
- O-(S-butanoylpantetheine-4'-phosphoryl)-L-serine residue (MNXM728733; chebi:78454), C18H31N3O9PS*2, charge -1, SMILES [*]N[C@@H](COP(=O)([O-])OCC(C)(C)[C@@H](O)C(=O)NCCC(=O)NCCSC(=O)CCC)C([*])=O

The same reaction in each source database:
- MetaCyc: a butanoyl-[acp] + NADP+ <= a (2E)-but-2-enoyl-[acp] + NADPH + H+
- MetaCyc: a butanoyl-[acp domain within a fatty acid synthase] + NADP+ <= a (2E)-but-2-enoyl-[acp domain within a fatty acid synthase] + NADPH + H+

Names: crotonyl-[acyl-carrier protein] reductase (NADP); enoyl-[acyl-carrier-protein] reductase (NADPH, Si-specific); enoyl-[acyl-carrier-protein] reductase; enoyl-[acyl-carrier-protein] reductase (NADPH, Re-specific); fatty-acid synthase system; fatty-acyl-CoA synthase system
EC numbers: 1.3.1.10 (enoyl-[acyl-carrier-protein] reductase (NADPH, Si-specific)); 1.3.1.104 (enoyl-[acyl-carrier-protein] reductase); 1.3.1.39 (enoyl-[acyl-carrier-protein] reductase (NADPH, Re-specific)); 2.3.1.85 (fatty-acid synthase system); 2.3.1.86 (fatty-acyl-CoA synthase system)
Source identifiers: MetaCyc RXN-9515, MetaCyc RXN66-617
MetaNetX MNXR122846
